Organism: Actinobacillus pleuropneumoniae serotype 5b (strain L20)

Member: GTP 3',8-cyclase, gene moaA (APL_0690), UniProt A3N054, EC 4.1.99.22
  GTP + AH2 + S-adenosyl-L-methionine = (8S)-3',8-cyclo-7,8-dihydroguanosine 5'-triphosphate + 5'-deoxyadenosine + L-methionine + A + H(+) [RHEA:49576]
  Cofactors: [4Fe-4S] cluster
  Function: Catalyzes the cyclization of GTP to (8S)-3',8-cyclo-7,8-dihydroguanosine 5'-triphosphate.
  Evidence for the pathway: by sequence model
Member: Cyclic pyranopterin monophosphate synthase, gene moaC (APL_0691), UniProt A3N055, EC 4.6.1.17
  (8S)-3',8-cyclo-7,8-dihydroguanosine 5'-triphosphate = cyclic pyranopterin phosphate + diphosphate [RHEA:49580]
  Function: Catalyzes the conversion of (8S)-3',8-cyclo-7,8-dihydroguanosine 5'-triphosphate to cyclic pyranopterin monophosphate (cPMP).
  Evidence for the pathway: by sequence model

Pathway: molybdopterin biosynthesis (cofactor biosynthesis) in Actinobacillus pleuropneumoniae serotype 5b (strain L20).
